Organism: Homo sapiens

Regulation collected from pathway and interaction resources:
1. FOSB+JUN complex induces transcription of [this gene product] [ExTRI, NTNU.Curated; PMID 2771941]
2. FOSB+JUNB complex induces transcription of [this gene product] [ExTRI, NTNU.Curated; PMID 2771941]
3. FOSB+JUND complex induces transcription of [this gene product] [ExTRI, NTNU.Curated; PMID 2771941]
4. FOSL1+JUN complex induces transcription of [this gene product] [ExTRI, NTNU.Curated; PMID 2771941]
5. FOSL1+JUNB complex induces transcription of [this gene product] [ExTRI, NTNU.Curated; PMID 2771941]
6. FOSL1+JUND complex induces transcription of [this gene product] [ExTRI, NTNU.Curated; PMID 2771941]
7. FOSL2+JUN complex induces transcription of [this gene product] [ExTRI, NTNU.Curated; PMID 2771941]
8. FOSL2+JUNB complex induces transcription of [this gene product] [ExTRI, NTNU.Curated; PMID 2771941]
9. FOSL2+JUND complex induces transcription of [this gene product] [ExTRI, NTNU.Curated; PMID 2771941]
10. FOS+JUN complex induces transcription of [this gene product] [ExTRI, NTNU.Curated; PMID 2771941]
11. FOS+JUNB complex induces transcription of [this gene product] [ExTRI, NTNU.Curated; PMID 2771941]
12. FOS+JUND complex induces transcription of [this gene product] [ExTRI, NTNU.Curated; PMID 2771941]
13. FOXP3 (Forkhead box protein P3) regulates transcription of [this gene product] [HTRIdb; PMID 20554955]
14. JUN complex induces transcription of [this gene product] [ExTRI, NTNU.Curated; PMID 2771941]
15. JUN (Transcription factor Jun) induces transcription of [this gene product] [NTNU.Curated; PMID 2771941]
16. JUNB complex induces transcription of [this gene product] [ExTRI, NTNU.Curated; PMID 2771941]
17. JUNB+JUND complex induces transcription of [this gene product] [ExTRI, NTNU.Curated; PMID 2771941]
18. JUND complex induces transcription of [this gene product] [ExTRI, NTNU.Curated; PMID 2771941]
19. JUN+JUNB complex induces transcription of [this gene product] [ExTRI, NTNU.Curated; PMID 2771941]
20. JUN+JUND complex induces transcription of [this gene product] [ExTRI, NTNU.Curated; PMID 2771941]
21. MYC (Myc proto-oncogene protein) induces transcription of [this gene product] [DoRothEA-A, HTRI, HTRIdb, RegNetwork, TRED, DoRothEA confidence A; PMID 12695333]
22. NFE2 (Transcription factor NF-E2 45 kDa subunit) induces transcription of [this gene product] [ExTRI, NTNU.Curated; PMID 2266112]
23. SP1 (Transcription factor Sp1) induces transcription of [this gene product] [ExTRI, NTNU.Curated, RegNetwork, TRED, DoRothEA confidence D; PMID 8385011]

Intercellular roles and location: intracellular

Target: HMBS
Identifier: P08397
Protein name: Porphobilinogen deaminase